One subsystem of OptFlux repository model AraGEM, a genome-scale metabolic model of Arabidopsis thaliana: 1 reaction.

reaction | equation | compartment | EC | gene rule | PMID
REner01_p | 8 hv_p + 2 H2O_p + 3 ADP_p + 3 Orthophosphate_p + 2 NADP+ => Oxygen_p + 3 ATP_p + 2 H+_p + 2 NADPH | plastid | - | - | -

Subsystem: ATP and NADPH generate from light (overall reaction in chloroplast)